DNA mismatch repair system

Organism: Plasmodium falciparum 3D7
Source: Malaria Parasite Metabolic Pathways (MPMP)

Roles in the map and the genes that fill them:
- 3'-5' exonuclease: PF3D7_0105900 (3'-5' exonuclease, putative); PF3D7_0204800 (3'-5' exonuclease, putative); PF3D7_0824100 (3'-5' exonuclease, putative)
- 3'-5’ exonuclease: PF3D7_1237400 (hydrolase, putative)
- 3'-5’ exonuclease: PF3D7_1474300 (DNA repair metallo-beta-lactamase protein, putative)
- 5'-3' exonuclease: PF3D7_0203900 (5'-3' exonuclease, putative); PF3D7_0204600 (5'-3' exonuclease, putative)
- 5'-3' exonuclease: PF3D7_0725000 (exonuclease I, putative)
- 5'-3' exonuclease: PF3D7_1430600 (endonuclease/exonuclease/phosphatase family protein, putative)
- ARMT1: PF3D7_0209400 (armt1-like domain-containing protein, putative)
- ATP-dependent DNA helicase UvrD: PF3D7_0514100
- DNA ligase I: PF3D7_1304100
- DNA polymerase a: PF3D7_0411900 (DNA polymerase alpha)
- DNA polymerase a: PF3D7_1463300 (DNA polymerase alpha subunit B, putative)
- DNA polymerase d/e: PF3D7_0308000 (DNA polymerase delta small subunit, putative)
- DNA polymerase d/e: PF3D7_0630300 (DNA polymerase epsilon catalytic subunit A, putative)
- DNA polymerase d/e: PF3D7_1017000 (DNA polymerase delta catalytic subunit)
- exonuclease, putative: PF3D7_1362500 (3'-5' exonuclease, putative)
- MLH1/PMS1: PF3D7_0726300 (DNA mismatch repair protein PMS1, putative)
- MLH1/PMS1: PF3D7_1117800 (DNA mismatch repair protein MLH)
- MSH2/6: PF3D7_0505500 (DNA mismatch repair protein MSH6, putative)
- MSH2/6: PF3D7_0706700 (DNA mismatch repair protein MSH2, putative); PF3D7_1427500 (DNA mismatch repair protein MSH2, putative)
- MSH2/6: PF3D7_1405400 (DNA mismatch repair protein, putative)
- PCNA: PF3D7_1226600 (proliferating cell nuclear antigen 2)
- PCNA: PF3D7_1361900 (proliferating cell nuclear antigen 1)
- RFC: PF3D7_1241700 (replication factor C subunit 4, putative)
- RPA: PF3D7_0409600 (replication protein A1, large subunit)
- RPA: PF3D7_0904800 (replication protein A1, small fragment)
- RPA: PF3D7_1442100 (replication factor A protein 3, putative)
- srap domain-containing protein, putative: PF3D7_1202100 (srap domain-containing protein, putative SRAP)

Category: Genetic Information Processing > Replication
